# Protocadherin beta-8 (gene PCDHB8, UniProt Q9UN66, HMDBP07898, locus 5q31); also called PCDH-beta-8, Protocadherin-3I

Organism: Homo sapiens
Location: Cell membrane; Single-pass type I membrane protein
General function: Involved in calcium ion binding
Specific function: Potential calcium-dependent cell-adhesion protein. May be involved in the establishment and maintenance of specific neuronal connections in the brain
Domains: Cadherin (PF00028), Cadherin_2 (PF08266)

## Associated metabolites
Calcium

## Gene Ontology
Component: cell part; membrane; plasma membrane
Function: ion binding; cation binding; metal ion binding; binding; calcium ion binding
Process: cellular process; cell adhesion; cell-cell adhesion; homophilic cell adhesion

## References
PMID 10380929